# IL6R
Type: protein
Organism: Homo sapiens
Identifier: P08887
Protein name: Interleukin-6 receptor subunit alpha

Curated causal relations that act on it:
1. IL6 (Interleukin-6) up-regulates the activity of IL6R by binding.
  Evidence (PMID 18923185; Homo sapiens): IL-6 and IL-11 are the only members of the family that signal via the induction of a gp130 homodimer after binding their specific -receptors, IL-6R and IL-11R. When IL-6 binds to the homodimerized IL-6Rα/gp130Rβ, it results in a signaling cascade that is initiated by the autophoshorylation and activation of JAK.
2. IL6 (Interleukin-6) up-regulates IL6R by binding.
  Evidence (PMID 23663276; Homo sapiens, muscle, skeletal muscle): In classical il-6 signaling, the cytokine first binds to the membrane-bound il-6 receptor (il-6r;cd126) that is induced to associate with a homodimer of gp130 which then transmits the intracellular signal.
  Evidence (PMID 8676083; Homo sapiens, neuron, brain): We first observed that cultured mouse embryonic dorsal root ganglia exhibited dramatic neurite extension by simultaneous addition of il-6 and soluble il-6r (sil-6r), a complex that is known to interact with and activate a signal transducing receptor component, gp130
  Evidence (PMID 15895091; Homo sapiens): We show that the augmentation of the il6 signal by recombinant il6 receptors (ril6r) delivery allows the functional recovery of phagocytes in a peritonitis mouse model.
3. TFEB (Transcription factor EB) increases the expression of IL6R by transcriptional regulation (indirect).
  Evidence (PMID 30145926): Inhibition of DNM or dynein-mediated endocytic trafficking for up to 1 h resulted in translocation of TFEB-GFP to the nucleus in P8B11-HeLa cells (Figure 5(a-c) and a correlated increase in transcription of TFEB-target genes, including MAP1LC3/LC3, SQSTM1, MCOLN1, CTSB, CTSF, and TFEB
4. Tocilizumab (antibody) down-regulates the activity of IL6R by binding.
  Evidence (PMID 32446778; Homo sapiens; doi: 10.1016/j.cytogfr.2020.05.003): Tocilizumab is a humanized anti-IL-6 receptor IgG1 monoclonal antibody used for the treatment of rheumatoid arthritis and other chronic inflammatory diseases [14]. By blocking the IL-6-receptor interaction, Tocilizumab inhibits the IL-6-mediated signal transduction. Although clinical data on the use of Tocilizumab in COVID-19 patients derive from small series, some authors recommend its use in critically ill COVID-19 patients with significantly elevated IL-6 levels.
5. hsa-miR-451a (microRNA) represses the expression of IL6R by post transcriptional regulation.
  Evidence (PMID 25623956; Homo sapiens, human aortic endothelial cell): Transfection of endothelial cells with pre-miR-451 reduced the protein and mRNA levels of IL-6R, compared to control groups.